Organism: Salmonella enterica subsp. enterica serovar Paratyphi A str. ATCC 9150
EC: 2.7.8.5
Specific function: This protein catalyzes the committed step to the synthesis of the acidic phospholipids.
Domains: CDP-OH_P_transf (PF01066)

## Associated metabolites
CDP-1

## Pathways
Glycerophospholipid metabolism (map00564); phosphatidylglycerol biosynthesis

## Gene Ontology
Biological process: phosphatidylglycerol biosynthetic process
Cellular component: integral to membrane; plasma membrane
Molecular function: CDP-diacylglycerol-glycerol-3-phosphate 3-phosphatidyltransferase activity

## References
PMID 15531882

Protein: CDP-diacylglycerol--glycerol-3-phosphate 3-phosphatidyltransferase (gene PGSA, UniProt Q5PI18, HMDBP12714); also called Phosphatidylglycerophosphate synthase, PGP synthase